Pathway: cholesterol degradation
Organism: Sus scrofa (Pig)

Class: Steroid metabolism

Member: Cytochrome P450 7A1, gene CYP7A1, UniProt O46491, EC 1.14.14.26, 1.14.14.23
  cholesterol + reduced [NADPH--hemoprotein reductase] + O2 => 7alpha-hydroxycholesterol + oxidized [NADPH--hemoprotein reductase] + H2O + H(+) [RHEA:21812]
  4beta-hydroxycholesterol + reduced [NADPH--hemoprotein reductase] + O2 => 4beta,7alpha-dihydroxycholesterol + oxidized [NADPH--hemoprotein reductase] + H2O + H(+) [RHEA:46120]
  lathosterol + reduced [NADPH--hemoprotein reductase] + O2 => 7alpha,8alpha-epoxy-5alpha-cholestan-3beta-ol + oxidized [NADPH--hemoprotein reductase] + H2O + H(+) [RHEA:53256]
  lathosterol + reduced [NADPH--hemoprotein reductase] + O2 => 5alpha-cholestan-7-oxo-3beta-ol + oxidized [NADPH--hemoprotein reductase] + H2O + H(+) [RHEA:53252]
  7-dehydrocholesterol + reduced [NADPH--hemoprotein reductase] + O2 => 7-oxocholesterol + oxidized [NADPH--hemoprotein reductase] + H2O + H(+) [RHEA:53248]
  (24S)-hydroxycholesterol + reduced [NADPH--hemoprotein reductase] + O2 => (24S)-7alpha-dihydroxycholesterol + oxidized [NADPH--hemoprotein reductase] + H2O + H(+) [RHEA:46124]
  (24R)-hydroxycholesterol + reduced [NADPH--hemoprotein reductase] + O2 => (24R)-7alpha-dihydroxycholesterol + oxidized [NADPH--hemoprotein reductase] + H2O + H(+) [RHEA:16093]
  Cofactors: heme
  Location: Endoplasmic reticulum membrane; Single-pass membrane protein. Microsome membrane; Single-pass membrane protein
  Function: A cytochrome P450 monooxygenase involved in the metabolism of endogenous cholesterol and its oxygenated derivatives (oxysterols). Mechanistically, uses molecular oxygen inserting one oxygen atom into a substrate, and reducing the second into a water molecule, with two electrons provided by NADPH via cytochrome P450 reductase (CPR; NADPH-ferrihemoprotein reductase). Functions as a critical regulatory enzyme of bile acid biosynthesis and cholesterol homeostasis. Catalyzes the hydroxylation of carbon hydrogen bond at 7-alpha position of cholesterol, a rate-limiting step in cholesterol catabolism and bile acid biosynthesis. 7-alpha hydroxylates several oxysterols, including 4beta-hydroxycholesterol and 24-hydroxycholesterol. Catalyzes the oxidation of the 7,8 double bond of 7-dehydrocholesterol and lathosterol with direct and predominant formation of the 7-keto derivatives.
  Evidence for the pathway: by similarity
